EC 3.4.22.40: bleomycin hydrolase (BRENDA) (part 1 of 2)
Reaction: Inactivates bleomycin B2 (a cytotoxic glycometallopeptide) by hydrolysis of a carboxyamide bond of beta-aminoalanine, but also shows general aminopeptidase activity. The specificity varies somewhat with source, but amino acid arylamides of Met, Leu and Ala are preferred
Class: Hydrolases > Acting on peptide bonds (peptidases) > Cysteine endopeptidases
Synonyms: More, PEPC, aminopeptidase C, hydrolase H, BANA-hydrolase, Blh1p, Gal6p, aminopeptidase H, Bleomycin hydrolase, BLM hydrolase, BMH, ApsC, BH, yeast cysteine protease, yBLH, homocysteine thiolactonase, Hcy-thiolactonase, HTLase, BLH, BH protein, BLMH protein, citrulline aminopeptidase, Blmh

Protein in Homo sapiens: studied in [Lefterov 1998, Sebti 1989a, Broemme 1996, O'Farrel 1999, Lazo 1982, Lefterov 2001, Lefterov 2000, Joshua-Tor 2004, Zimny 2006, Nuver 2005, Kamata 2009, Ratovitski 2011, Kamata 2011, Chen 2012]; BLMH (Q13867) (encoded by Blmh gene; patient study, testicular germ-cell cancer) [de Haas 2008]; BLMH (Q13867) [Crnovcic 2018, Chen 2017]
Natural substrates and products in Homo sapiens: bleomycin + H2O -> ? (detoxification reaction, high enzyme expression level leads to resistance against the drug) [Joshua-Tor 2004]; the enzyme exhibits protection against homocysteine toxicity, role and mechanisms of bleomycin hydrolase, overview [Zimny 2006]; bleomycin + H2O -> ? (bleomycin is a cytotoxic agent inducing pneumonitis, detoxification reaction) [Nuver 2005]; bleomycin + H2O -> ? [Kamata 2009, Chen 2012]; deiminated filaggrin + H2O -> ? (neutral cysteine protease bleomycin hydrolase is essential for the breakdown of deiminated filaggrin into amino acids) [Kamata 2009]; huntingtin + H2O -> ? (the enzyme is involved in a specific cleavage step at the N-terminal fragment cp-2 site of huntingtin) [Ratovitski 2011]; bleomycin A2 + H2O -> deamido bleomycin A2 + NH3 (the enzyme hydrolyzes bleomycins into the biologically inactive deamido bleomycins) [Crnovcic 2018]; bleomycin B2 + H2O -> deamido bleomycin B2 + NH3 (the enzyme hydrolyzes bleomycins into the biologically inactive deamido bleomycins) [Crnovcic 2018]
Substrates and products in Homo sapiens: bleomycin + H2O -> deamido-bleomycin [Lefterov 1998, O'Farrel 1999]; bleomycin + H2O -> deamido-bleomycin (bleomycin A2) [Sebti 1989a, Broemme 1996]; bleomycin + H2O -> deamido-bleomycin (bleomycin B2) [Broemme 1996, Lazo 1982]; citrulline-4-methylcoumarin 7-amide + H2O -> citrulline + 7-amino-4-methylcoumarin [Broemme 1996]; Glu-4-methylcoumarin 7-amide + H2O -> Glu + 7-amino-4-methylcoumarin [Broemme 1996]; bleomycin A2 + H2O -> ? (preferred to bleomycin B) [Joshua-Tor 2004]; bleomycin B2 + H2O -> ? [Joshua-Tor 2004]; the substrate specificity is controlled by the opening of the barrel structure and the positioning of the enzyme's C-terminus in the active site as opposed to the features of the substrate, mechanism, overview [Joshua-Tor 2004]; substrate specificity, overview [Zimny 2006]; bleomycin + H2O -> ? [Nuver 2005]; bleomycin hydrolase as an essential component of chemotherapy regimens for disseminated testicular germ-cell cancer analyzed, study on relation of single nucleotide polymorphism (SNP) A1450G of the bleomycin hydrolase gene with survival according to genotype analyzed; products: (not stated) [de Haas 2008]; citrulline-beta-naphthylamide + H2O -> citrulline + beta-naphthylamine [Kamata 2009]; deiminated filaggrin + H2O -> ? (recombinant human filaggrin is a component of the cornified cell envelope and the precursor of free amino acids acting as a natural moisturizing factor in the stratum corneum. Profilaggrin is synthesized as a large, extremely insoluble phosphoprotein. Deimination is critical for the degradation of filaggrin into free amino acids, deimination of filaggrin is catalyzed by murine PAD3) [Kamata 2009]; bleomycin hydrolase is a neutral cysteine protease, the enzyme releases various amino acids except Pro from beta-naphthylamide derivatives and hydrolyzed citrulline-beta-naphthylamide most effectively, overview [Kamata 2009]; citrulline-7-amido-4-methylcoumarin + H2O -> citrulline + 7-amino-4-methylcoumarin [Kamata 2011]; 6'-deoxy bleomycin A2 + H2O -> 6'-deoxy deamido bleomycin A2 + NH3 (recombinant enzyme shows rapid and efficient hydrolysis of all bleomycins tested, exhibiting a superior catalytic efficiency for bleomycin B2) [Crnovcic 2018]; 6'-deoxy bleomycin Z + H2O -> 6'-deoxy deamido bleomycin Z + NH3 (recombinant enzyme shows rapid and efficient hydrolysis of all bleomycins tested, exhibiting a superior catalytic efficiency for bleomycin B2) [Crnovcic 2018]; 6'-deoxy tallysomycin H1 + H2O -> ? + NH3 [Crnovcic 2018]
Substrates and products in Homo sapiens: bleomycin A2 + H2O -> deamido bleomycin A2 + NH3 (recombinant enzyme shows rapid and efficient hydrolysis of all bleomycins tested, exhibiting a superior catalytic efficiency for bleomycin B2) [Crnovcic 2018]; bleomycin B2 + H2O -> deamido bleomycin B2 + NH3 (recombinant enzyme shows rapid and efficient hydrolysis of all bleomycins tested, exhibiting a superior catalytic efficiency for bleomycin B2) [Crnovcic 2018]; bleomycin Z + H2O -> deamido bleomycin Z + NH3 (recombinant enzyme shows rapid and efficient hydrolysis of all bleomycins tested, exhibiting a superior catalytic efficiency for bleomycin B2) [Crnovcic 2018]; tallysomycin H1 + H2O -> ? + NH3 [Crnovcic 2018]
Inhibitors (-) in Homo sapiens: 1-(L-trans-epoxysuccinylleucylamino)-4-guanidinobutane [Sebti 1989a, Broemme 1996]; iodoacetate [Broemme 1996, Joshua-Tor 2004]; NEM [Broemme 1996, Joshua-Tor 2004]; 4-hydroxymeruribenzoate [Joshua-Tor 2004]; E64 [Joshua-Tor 2004]; no inhibition by leupeptin [Joshua-Tor 2004]; E64 (15% inhibition of HLTase activity at 0.012 mM, 97% at 0.125 mM) [Zimny 2006]; iodoacetamide (complete inhibition of HLTase activity at 2 mM) [Zimny 2006]
KM in Homo sapiens: 0.19 mM for bleomycin B2 (pH 7.5, 30°C) [Crnovcic 2018]; 0.592 mM for bleomycin A2 (pH 7.5, 30°C) [Crnovcic 2018]; 0.72 mM for 6'-deoxy tallysomycin H1 (pH 7.5, 30°C) [Crnovcic 2018]; 0.743 mM for tallysomycin H1 (pH 7.5, 30°C) [Crnovcic 2018]; 0.805 mM for 6'-deoxy bleomycin A2 (pH 7.5, 30°C) [Crnovcic 2018]; 0.854 mM for bleomycin Z (pH 7.5, 30°C) [Crnovcic 2018]; 0.942 mM for 6'-deoxy bleomycin Z (pH 7.5, 30°C) [Crnovcic 2018]
kcat in Homo sapiens: 2.4 s-1 for tallysomycin H1 (pH 7.5, 30°C) [Crnovcic 2018]; 2.5 s-1 for 6'-deoxy tallysomycin H1 (pH 7.5, 30°C) [Crnovcic 2018]; 4 s-1 for bleomycin A2 (pH 7.5, 30°C) [Crnovcic 2018]; 4.9 s-1 for 6'-deoxy bleomycin A2 (pH 7.5, 30°C) [Crnovcic 2018]; 9.8 s-1 for bleomycin Z (pH 7.5, 30°C) [Crnovcic 2018]; 11 s-1 for bleomycin B2 (pH 7.5, 30°C) [Crnovcic 2018]; 15 s-1 for 6'-deoxy bleomycin Z (pH 7.5, 30°C) [Crnovcic 2018]
kcat/KM in Homo sapiens: 3.2 mM-1 s-1 for tallysomycin H1 (pH 7.5, 30°C) [Crnovcic 2018]; 3.5 mM-1 s-1 for 6'-deoxy tallysomycin H1 (pH 7.5, 30°C) [Crnovcic 2018]; 6.1 mM-1 s-1 for 6'-deoxy bleomycin A2 (pH 7.5, 30°C) [Crnovcic 2018]; 6.7 mM-1 s-1 for bleomycin A2 (pH 7.5, 30°C) [Crnovcic 2018]; 11 mM-1 s-1 for bleomycin Z (pH 7.5, 30°C) [Crnovcic 2018]; 16 mM-1 s-1 for 6'-deoxy bleomycin Z (pH 7.5, 30°C) [Crnovcic 2018]; 58 mM-1 s-1 for bleomycin B2 (pH 7.5, 30°C) [Crnovcic 2018]
Specific activity in Homo sapiens: 815 µmol/min/mg [Broemme 1996]
Function in Homo sapiens: malfunction (knockdown of bleomycin hydrolase reduces cp-2 cleavage, and ameliorates mutant huntingtin induced toxicity) [Ratovitski 2011]; malfunction (the sensitivity to bleomycin is increased in HeLa cells after knockdown of bleomycin hydrolase) [Chen 2012]; metabolism (Ubc9 plays different roles of action in antitumor agents in chemotherapy. The process requires bleomycin hydrolase and poly(ADP-ribose) polymerase-1) [Chen 2017]
Expression in Homo sapiens: down-regulated (interferon-gamma significantly reduces the expression of bleomycin hydrolase. The enzyme activity and expression are markedly decreased in atopic dermatitis lesional and non-lesional skin (to 27.1 and 8.8%, respectively)) [Kamata 2011]; interleukin-4 does not show any direct effect on bleomycin hydrolase expression [Kamata 2011]; up-regulated (bleomycin hydrolase expression is up-regulated via IRF-1/2, MZF-1 and Sp-1. mRNA is up-regulated in keratinocytes when cultured at high calcium concentration (6.8fold)) [Kamata 2011]
Localisation in Homo sapiens: Golgi apparatus (colocalization of enzyme with amyloid precursor protein) [Lefterov 2000]; a self-compartmentalizing enzyme [Joshua-Tor 2004]; intracellular [Zimny 2006]; cytoplasm [Ratovitski 2011]; endosome [Ratovitski 2011]
Source tissue in Homo sapiens: cervical carcinoma cell [Lazo 1982]; colonic cancer cell [Lazo 1982]; ovarian cancer cell [Lazo 1982]; brain [Joshua-Tor 2004, Ratovitski 2011]; Burkitt's lymphoma cell (high expression level) [Joshua-Tor 2004]; leukemia cell (high expression level) [Joshua-Tor 2004]; no expression in Hodgkin's lymphoma cells [Joshua-Tor 2004]; germ cell [Nuver 2005]; germ cell cancer cell testicular germ-cell cancer, response to chemotherapy dependent on gene polymorphism of bleomycin hydrolase analyzed [de Haas 2008]; epidermis (the enzyme co-localizes with fillagrin in the granular layer, immunohistochemic analysis) [Kamata 2009]; HEK-293 cell [Ratovitski 2011]; corneocyte [Kamata 2011]; keratinocyte [Kamata 2011]; skin [Kamata 2011]; HaCaT cell [Chen 2012]; HeLa cell [Chen 2012]; Hep-G2 cell [Chen 2012]; HL-60 cell [Chen 2012]; L-02 cell [Chen 2012]; liver [Chen 2012]; lung (poorly expressed in the lung) [Crnovcic 2018]; MCF-7 cell [Chen 2017]
Variants in Homo sapiens: truncated C-terminus (C-terminus is essential for protection against bleomycin induced chromatin breaks) [Lefterov 1998]; C73S (ectopic expression of enzyme increases the secretion of amyloid precursor protein, increase is blocked in mutant) [Lefterov 2001]; V443I (the naturally occurring polymorphism of the gene encoding the enzyme is associated to sporadic Alzheimer's disease and to the amyloid precursor protein) [Joshua-Tor 2004]; C73A (inactive mutant) [Zimny 2006]; naturally occurring polymorphism A1450G in the BMH gene, causing a C-terminal amino acid substitution, is not responsible for development of bleomycin-induced pneumonitis, overview [Nuver 2005]
Subunits in Homo sapiens: hexamer (6 * 52000, SDS-PAGE) [Broemme 1996]; hexamer (homohexamer, three-dimensional structure) [Joshua-Tor 2004]; hexamer (6 * 48000, SDS-PAGE) [Kamata 2009]
Molecular weight in Homo sapiens: 52000 Da (6 * 52000, SDS-PAGE) [Broemme 1996]; 310000 Da (gel filtration) [Broemme 1996]; 300000 Da (about) [Joshua-Tor 2004]; 48000 Da (6 * 48000, SDS-PAGE) [Kamata 2009]; 280000 Da (gel filtration) [Kamata 2009]
pH optimum in Homo sapiens: 7.2 [Broemme 1996, Joshua-Tor 2004]; 7.4 (assay at) [Zimny 2006]; the enzyme is most active at neutral pH [Kamata 2009]; 7.5 (assay at) [Crnovcic 2018]
pH range in Homo sapiens: 6-8 [Broemme 1996]
Temperature optimum in Homo sapiens: 25 °C (assay at) [Zimny 2006]; 30 °C (assay at) [Crnovcic 2018]
Cloning in Homo sapiens: expression in CHO-K1 cells [Lefterov 1998]; expression in Sf9/baculovirus cells [Broemme 1996]; DNA sequence determination and analysis, chromosome localization at 19q11.2 [Joshua-Tor 2004]; expression of His-tagged enzyme in Escherichia coli strain BL21(DE3) [Zimny 2006]; determination of DNA sequence and genotypes in 340 different male germ cell probes [Nuver 2005]; expressed in Escherichia coli [de Haas 2008]; expressed in HT-22 cells [Ratovitski 2011]; expression in Escherichia coli [Crnovcic 2018]
Purification in Homo sapiens: recombinant His-tagged enzyme from Escherichia coli strain BL21(DE3) by nickel affinity chromatography to homogeneity [Zimny 2006]; native enzyme 4300fold from newborn rat epidermis by gel filtration, and two steps of anion exchange chromatography [Kamata 2009]
Application in Homo sapiens: medicine [Lefterov 1998, Sebti 1989a, Broemme 1996, Lazo 1982]; medicine (is thought to be the major cause of tumor cell resistance to bleomycin chemotherapy) [O'Farrel 1999]; medicine (ectopic expression of enzyme increases the secretion of amyloid precursor protein, increase is blocked in mutant C73S) [Lefterov 2001]; medicine (ectopic expression of enzyme alters processing of amyloid precursor protein and increases significantly release of beta-amyloid) [Lefterov 2000]; medicine patient study, patients with testicular germ-cell cancer treated with bleomycin-containing chemotherapy, response to chemotherapy determined by gene polymorphisms involved in metabolism of cytotoxic drugs analyzed, importance for risk classification and selection for alternative treatment strategies suggested [de Haas 2008]; medicine (the bleomycins (BLMs) are widely used in combination therapies for the treatment of various cancers. Dose-dependent and cumulative pulmonary toxicity is the major cause of BLM-associated morbidity, limiting the broad uses of BLMs as anticancer drugs. Opportunities to overcome bleomycin-induced pulmonary toxicity in chemotherapies, potentially by exploring BLM B2 as the preferred congener, engineering designer bleomycins with optimized activity for recombinant human bleomycin hydrolase (rhBLMH), or co-administrating rhBLMH directly into the lung as a potential protein therapeutic) [Crnovcic 2018]
Names used in Homo sapiens: BH [Joshua-Tor 2004]; the enzyme belongs to the C1B peptidase family [Joshua-Tor 2004]; BLH [Zimny 2006, Chen 2012]; Hcy-thiolactonase (the bleomycin hydrolase is identical with the homocysteine thiolactonase, overview) [Zimny 2006]; homocysteine thiolactonase (the bleomycin hydrolase is identical with the homocysteine thiolactonase, overview) [Zimny 2006]; HTLase (the bleomycin hydrolase is identical with the homocysteine thiolactonase, overview) [Zimny 2006]; BMH [Nuver 2005]; BLMH protein [de Haas 2008]; citrulline aminopeptidase [Kamata 2009]; Blmh [Ratovitski 2011]
Specific activity (µmol/min/mg) in Homo sapiens: response to chemotherapy dependent on gene polymorphism of bleomycin hydrolase analyzed, homozygous variant G/G of bleomycin hydrolase gene SNP A1450G associated with reduced survival and higher prevalence of early relapses in testicular germ-cell cancer patients treated with bleomycin-containing chemotherapy [de Haas 2008]

Protein in Lactococcus lactis: studied in [Mistou 1998]
Substrates and products in Lactococcus lactis: Ala-p-nitroanilide + H2O -> Ala + 4-nitroaniline [Mistou 1998]; Arg-p-nitroanilide + H2O -> Arg + 4-nitroaniline [Mistou 1998]; Asp-p-nitroanilide + H2O -> Asp + 4-nitroaniline [Mistou 1998]; bleomycin + H2O -> deamido-bleomycin (bleomycin A2) [Mistou 1998]; bleomycin A2 + H2O -> ? [Mistou 1998]; Gly-Ala + H2O -> Gly + Ala [Mistou 1998]; Gly-Asp + H2O -> Gly + Asp [Mistou 1998]; Gly-D-Leu + H2O -> Gly + D-Leu [Mistou 1998]; Gly-Gly + H2O -> ? [Mistou 1998]; Gly-Gly-Ala + H2O -> glycyl-L-alanine + glycine [Mistou 1998]; Gly-Gly-Arg + H2O -> ? [Mistou 1998]; Gly-Gly-D-Leu + H2O -> ? [Mistou 1998]; Gly-Gly-Glu + H2O -> ? [Mistou 1998]; Gly-Gly-Gly + H2O -> ? [Mistou 1998]; Gly-Gly-Gly-Ala + H2O -> ? [Mistou 1998]; Gly-Gly-Gly-Gly + H2O -> ? [Mistou 1998]; Gly-Gly-Gly-Gly-Gly + H2O -> ? [Mistou 1998]; Gly-Gly-Leu + H2O -> ? [Mistou 1998]; Gly-Gly-NH2 + H2O -> ? [Mistou 1998]; Gly-Gly-Phe + H2O -> ? [Mistou 1998]; Gly-Gly-Phe-Leu + H2O -> ? [Mistou 1998]; Gly-Gly-Tyr + H2O -> ? [Mistou 1998]; Gly-Leu + H2O -> Gly + Leu [Mistou 1998]; Gly-Lys + H2O -> Gly + Lys [Mistou 1998]; Gly-NH2 + H2O -> Gly + NH3 [Mistou 1998]; Gly-p-nitroanilide + H2O -> Gly + 4-nitroaniline [Mistou 1998]; Gly-Phe + H2O -> Gly + Phe [Mistou 1998]; Leu-p-nitroanilide + H2O -> Leu + 4-nitroaniline [Mistou 1998]; Lys-p-nitroanilide + H2O -> Lys + 4-nitroaniline [Mistou 1998]; Met-Ala + H2O -> Met + Ala [Mistou 1998]; Met-Ala-Ser + H2O -> ? [Mistou 1998]; Met-p-itroanilide + H2O -> Met + 4-nitroaniline [Mistou 1998]; Phe-p-nitroanilide + H2O -> Phe + 4-nitroaniline [Mistou 1998]; Thr-Ser + H2O -> Thr + Ser [Mistou 1998]; Thr-Ser-Lys + H2O -> ? [Mistou 1998]
KM in Lactococcus lactis: 0.13 mM for Gly-Gly-Gly-Ala [Mistou 1998]; 0.2 mM for Gly-Gly-Phe-Leu [Mistou 1998]; 0.29 mM for Gly-Gly-Phe [Mistou 1998]; 0.46 mM for bleomycin A2 [Mistou 1998]; 0.5 mM for Met-Ala-Ser [Mistou 1998]; 0.57 mM for Gly-Gly-Leu [Mistou 1998]; 0.63 mM for Thr-Ser-Lys [Mistou 1998]; 0.66 mM for Gly-Gly-Ala [Mistou 1998]; 0.75 mM for Gly-Gly-Arg [Mistou 1998]; 0.78 mM for Gly-Gly-Gly-Gly [Mistou 1998]; 1.01 mM for Gly-Gly-D-Leu [Mistou 1998]; 1.05 mM for Gly-Gly-Gly [Mistou 1998]; 1.05 mM for Gly-Gly-Tyr [Mistou 1998]; 1.14 mM for Gly-Gly-Glu [Mistou 1998]; 1.24 mM for Gly-Gly-Gly-Gly [Mistou 1998]; 1.7 mM for Gly-Phe [Mistou 1998]; 2.7 mM for Thr-Ser [Mistou 1998]; 2.9 mM for Gly-Ala [Mistou 1998]; 3.5 mM for Phe-p-nitroanilide [Mistou 1998]; 4.1 mM for Gly-Gly-NH2 [Mistou 1998]; 4.6 mM for Gly-Leu [Mistou 1998]; 4.7 mM for Gly-Lys [Mistou 1998]; 5.6 mM for Gly-D-Leu [Mistou 1998]; 6.1 mM for Arg-p-nitroanilide [Mistou 1998]; 7 mM for Met-paranitroanilide [Mistou 1998]; 9.5 mM for Met-Ala [Mistou 1998]; 9.7 mM for Gly-p-nitroanilide [Mistou 1998]; 9.9 mM for Lys-p-nitroanilide [Mistou 1998]; 10.1 mM for Gly-Gly [Mistou 1998]; 12.5 mM for Leu-p-nitroanilide [Mistou 1998]; 13.5 mM for Gly-NH2 [Mistou 1998]; 14.8 mM for Gly-Asp [Mistou 1998]; 17.4 mM for Ala-p-nitroanilide [Mistou 1998]; 28.4 mM for Asp-p-nitroanilide [Mistou 1998]
pH optimum in Lactococcus lactis: 7 [Mistou 1998]
pH range in Lactococcus lactis: 6-8 [Mistou 1998]

Protein in Rattus norvegicus: studied in [Sebti 1989a, Joshua-Tor 2004, Kamata 2009]; 2-days-old Sprague-Dawley rats [Kajiya 2006]; Blmh (P70645) (encoded by Blmh gene; Wistar rats) [Kamata 2007]
Natural substrates and products in Rattus norvegicus: bleomycin + H2O -> ? (detoxification reaction) [Joshua-Tor 2004]; bleomycin + H2O -> ? [Kamata 2009]; deiminated filaggrin + H2O -> ? (neutral cysteine protease bleomycin hydrolase is essential for the breakdown of deiminated filaggrin into amino acids) [Kamata 2009]
Substrates and products in Rattus norvegicus: bleomycin + H2O -> deamido-bleomycin (bleomycin A2) [Sebti 1989a]; bleomycin + H2O -> ? [Joshua-Tor 2004]; the substrate specificity is controlled by the opening of the barrel structure and the positioning of the enzyme's C-terminus in the active site as opposed to the features of the substrate, mechanism, overview [Joshua-Tor 2004]; amyloid peptide Abeta1-40 + H2O -> peptide fragments (processing by cleavage at bonds His14-Gln15 and Phe19-Phe20, endopeptidase activity, substrate preparation, overview; product: product determination by MALDI-TOF mass spectrometry) [Kajiya 2006]; amyloid peptide Abeta1-42 + H2O -> peptide fragments (processing by cleavage at bonds His14-Gln15 and Phe19-Phe20, endopeptidase activity, substrate preparation, overview; product: product determination by MALDI-TOF mass spectrometry) [Kajiya 2006]; amyloid peptide Abeta3-42 + H2O -> ? (processing) [Kajiya 2006]; the enzyme is a neutral cysteine protease, processing specificity on amyloid bet-peptides depends on the substrate structure and sequence, overview [Kajiya 2006]; bleomycin + H2O -> ? (from rat) [Kamata 2009]; citrulline-beta-naphthylamide + H2O -> citrulline + beta-naphthylamine [Kamata 2009]; deiminated filaggrin + H2O -> ? (recombinant human filaggrin is a component of the cornified cell envelope and the precursor of free amino acids acting as a natural moisturizing factor in the stratum corneum. Profilaggrin is synthesized as a large, extremely insoluble phosphoprotein. Deimination is critical for the degradation of filaggrin into free amino acids, deimination of filaggrin is catalyzed by murine PAD3) [Kamata 2009]; bleomycin hydrolase is a neutral cysteine protease, the enzyme releases various amino acids except Pro from beta-naphthylamide derivatives and hydrolyzed citrulline-beta-naphthylamide most effectively, overview [Kamata 2009]
Activators (+) in Rattus norvegicus: binding to nucleic acids, preferably single-stranded DNA or RNA, is required for enzyme activity [Joshua-Tor 2004]
Inhibitors (-) in Rattus norvegicus: 4-hydroxymeruribenzoate [Joshua-Tor 2004]; E64 [Joshua-Tor 2004]; iodoacetate [Joshua-Tor 2004]; leupeptin (weak inhibition) [Joshua-Tor 2004]; no inhibition by cystatin A and cystatin C [Joshua-Tor 2004]; NEM [Joshua-Tor 2004]
Specific activity in Rattus norvegicus: detection of bleomycin hydrolase by ELISA, Western blot, immunohistochemistry and immunoelectron microscopic, present in the range between 3.7 and 131.1 ng per mg of rat tissues [Kamata 2007]; detection of bleomycin hydrolase by ELISA, Western blot, immunohistochemistry and immunoelectron microscopic, present in the range between 3.7 and 131.1 ng per mg of rat tissues, increased at 6 weeks after birth, then slightly decreased [Kamata 2007]
Localisation in Rattus norvegicus: a self-compartmentalizing enzyme [Joshua-Tor 2004]; cytosol (hepatocytes) [Kamata 2007]; rough endoplasmic reticulum (outer membrane of, kidney epithel) [Kamata 2007]; rough endoplasmic reticulum (outer membrane of, liver hepatocytes) [Kamata 2007]
Source tissue in Rattus norvegicus: epidermis (of newborn rats) [Kajiya 2006]; skin [Kajiya 2006]; brain (6-week-old rats, tissue amounts of bleomycin hydrolase determined) [Kamata 2007]; erythrocyte (extracts, bleomycin hydrolase detection by Western blot) [Kamata 2007]; hepatocyte (detected by immunohistochemistry) [Kamata 2007]; kidney (of 6-week-old rats, tissue amounts of bleomycin hydrolase determined, relative high amounts detected) [Kamata 2007]; leukocyte (leukocyte-rich cell extracts, detection by Western blot) [Kamata 2007]; liver (of 6-week-old rats, tissue amounts of bleomycin hydrolase determined, relative high amounts detected) [Kamata 2007]; lung (of 6-week-old rats, tissue amounts of bleomycin hydrolase determined) [Kamata 2007]; neuron (bleomycin hydrolase detected by immunohistochemistry) [Kamata 2007]; ovary (6-week-old female rats, tissue amounts of bleomycin hydrolase determined) [Kamata 2007]; pancreas (of 6-week-old rats, tissue amounts of bleomycin hydrolase determined) [Kamata 2007]; RBL-2H3 cell (hemo-lymphocytic lineage cell line, bleomycin hydrolase detection by Western blot) [Kamata 2007]; skeletal muscle (of 6-week-old rats, tissue amounts of bleomycin hydrolase determined) [Kamata 2007]; skin (newborn rats, tissue amounts of bleomycin hydrolase determined, high amounts detected) [Kamata 2007]; spleen (of 6-week-old rats, red pulpy region, detected by immunohistochemistry) [Kamata 2007]; stomach (of 6-week-old rats, tissue amounts of bleomycin hydrolase determined) [Kamata 2007]; testis (6-week-old male rats, tissue amounts of bleomycin hydrolase determined) [Kamata 2007]; uterus (6-week-old female rats, tissue amounts of bleomycin hydrolase determined) [Kamata 2007]; epidermis (from newborn rats) [Kamata 2009]
Subunits in Rattus norvegicus: hexamer (homohexamer, three-dimensional structure) [Joshua-Tor 2004]; x * 48000, SDS-PAGE [Kajiya 2006]; hexamer (6 * 48000, SDS-PAGE) [Kamata 2009]; trypsin-mediated peptide mapping, overview [Kamata 2009]
Molecular weight in Rattus norvegicus: 300000 Da (about) [Joshua-Tor 2004]; 48000 Da (x * 48000, SDS-PAGE) [Kajiya 2006]; 48000 Da (6 * 48000, SDS-PAGE) [Kamata 2009]; 280000 Da (gel filtration) [Kamata 2009]
pH optimum in Rattus norvegicus: the enzyme is most active at neutral pH [Kamata 2009]
Cloning in Rattus norvegicus: DNA sequence determination [Joshua-Tor 2004]
Purification in Rattus norvegicus: native enzyme from epidermis of newborn rats [Kajiya 2006]; gel filtration, SDS-PAGE [Kamata 2007]; native enzyme 4300fold from newborn rat epidermis by gel filtration, and two steps of anion exchange chromatography [Kamata 2009]
Names used in Rattus norvegicus: BH [Joshua-Tor 2004, Kajiya 2006]; the enzyme belongs to the C1B peptidase family [Joshua-Tor 2004]; BH protein [Kamata 2007]; citrulline aminopeptidase [Kamata 2009]

Protein in Oryctolagus cuniculus: studied in [Sebti 1989a, Sebti 1987, Sebti 1989b, Nishimura 1987, Lazo 1984, Joshua-Tor 2004]
Natural substrates and products in Oryctolagus cuniculus: bleomycin + H2O -> ? (detoxification reaction) [Joshua-Tor 2004]
Substrates and products in Oryctolagus cuniculus: bleomycin + H2O -> deamido-bleomycin (bleomycin A2) [Sebti 1989a, Sebti 1987, Sebti 1989b, Lazo 1984]; bleomycin A2 + H2O -> ? [Sebti 1987, Sebti 1989b, Lazo 1984]; bleomycin + H2O -> deamido-bleomycin (bleomycin B2) [Sebti 1989b, Nishimura 1987]; bleomycin B2 + H2O -> ? [Sebti 1989b, Nishimura 1987]; bleomycinic acid + H2O -> ? [Sebti 1989b]; butylamino-3-propylamino-3-propylamine bleomycin + H2O -> ? [Sebti 1989b]; deglyco bleomycin A2 + H2O -> ? [Sebti 1989b]; peplomycin + H2O -> ? [Sebti 1989b, Nishimura 1987]; tallysomycin S10b + H2O -> ? [Sebti 1989b]; bleomycin + H2O -> ? [Joshua-Tor 2004]; the substrate specificity is controlled by the opening of the barrel structure and the positioning of the enzyme's C-terminus in the active site as opposed to the features of the substrate, mechanism, overview [Joshua-Tor 2004]
Activators (+) in Oryctolagus cuniculus: dithiothreitol (activates) [Nishimura 1987]
Inhibitors (-) in Oryctolagus cuniculus: 1-(L-trans-epoxysuccinylleucylamino)-4-guanidinobutane [Sebti 1989a, Nishimura 1987]; Cd2+ [Sebti 1987]; Co2+ [Sebti 1987]; Cu2+ [Sebti 1987, Nishimura 1987]; leupeptin [Sebti 1987, Nishimura 1987]; N-ethylmaleimide [Sebti 1987, Nishimura 1987]; puromycin [Sebti 1987]; Zn2+ [Sebti 1987, Nishimura 1987]; Fe2+ [Nishimura 1987]; p-tosyl-L-lysine chloromethyl ketone [Nishimura 1987]; 4-hydroxymeruribenzoate [Joshua-Tor 2004]; E64 [Joshua-Tor 2004]; iodoacetate [Joshua-Tor 2004]; NEM [Joshua-Tor 2004]
KM in Oryctolagus cuniculus: 1.3 mM for bleomycin A2 [Sebti 1987]; 0.056 mM for bleomycin B2 [Sebti 1989b]; 0.45 mM for tallysomycin S10b [Sebti 1989b]; 0.49 mM for deglyco bleomycin A2 [Sebti 1989b]; 0.7 mM for peplomycin [Sebti 1989b]; 0.83 mM for bleomycin A2 [Sebti 1989b]; 2.25 mM for butylamino-3-propylamino-3-propylamine bleomycin [Sebti 1989b]; 0.79 mM for bleomycin B2 [Nishimura 1987]; 0.79 mM for peplomycin [Nishimura 1987]; 0.7 mM for bleomycin A2 [Lazo 1984]
Localisation in Oryctolagus cuniculus: a self-compartmentalizing enzyme [Joshua-Tor 2004]
Source tissue in Oryctolagus cuniculus: liver [Sebti 1989a, Nishimura 1987]; lung [Sebti 1989a, Sebti 1987, Sebti 1989b, Lazo 1984]; endothelium [Lazo 1984]
Subunits in Oryctolagus cuniculus: pentamer (5 * 50000, SDS-PAGE) [Sebti 1987]; hexamer (6 * 48000, SDS-PAGE) [Nishimura 1987]; hexamer (homohexamer, three-dimensional structure) [Joshua-Tor 2004]
Molecular weight in Oryctolagus cuniculus: 50000 Da (5 * 50000, SDS-PAGE) [Sebti 1987]; 250000 Da (gel filtration, PAGE) [Sebti 1987]; 48000 Da (6 * 48000, SDS-PAGE) [Nishimura 1987]; 300000 Da (gel filtration) [Nishimura 1987]; 300000 Da (about) [Joshua-Tor 2004]
pH optimum in Oryctolagus cuniculus: 7-7.5 [Sebti 1987, Joshua-Tor 2004]; 6.8-7.8 [Nishimura 1987]
pH range in Oryctolagus cuniculus: 6-8 [Sebti 1987]
Thermal stability in Oryctolagus cuniculus: 37 °C (loss of 50% activity after 10 h) [Sebti 1987]
Stability in Oryctolagus cuniculus: stabilized by 2 mM dithiothreitol [Sebti 1987]
Cloning in Oryctolagus cuniculus: DNA sequence determination [Joshua-Tor 2004]
Names used in Oryctolagus cuniculus: BH [Joshua-Tor 2004]; the enzyme belongs to the C1B peptidase family [Joshua-Tor 2004]

References:
[Mistou 1998] Mistou, M.Y.; Gripon, J.C. Catalytic properties of the cysteine aminopeptidase PepC, a bacterial bleomycin hydrolase (1998), Biochim. Biophys. Acta, 1383, 63-70.
[Lefterov 1998] Lefterov, I.M.; Koldamova, R.P.; King, J.; Lazo, J.S. The C-terminus of human bleomycin hydrolase is required for protection against bleomycin-induced chromosomal damage (1998), Mutat. Res., 421, 1-7.
[Sebti 1989a] Sebti, S.M.; Mignano, J.E.; Jani, J.P.; Srimatkandada, S.; Lazo, J.S. Bleomycin hydrolase: molecular cloning, sequencing, and biochemical studies reveal membership in the cysteine proteinase family (1989), Biochemistry, 28, 6544-6548.
[Sebti 1987] Sebti, S.M.; Celeon, J.C.; Lazo, J.S. Purification, characterization, and amino acid composition of rabbit pulmonary bleomycin hydrolase (1987), Biochemistry, 26, 4213-4219.
[Broemme 1996] Broemme, D.; Rossi, A.B.; Smeekens, S.P.; Anderson, D.C.; Payan, D.G. Human bleomycin hydrolase: molecular cloning, sequencing, functional expression, and enzymatic characterization (1996), Biochemistry, 35, 6706-6714.
[O'Farrel 1999] O'Farrel, P.; Gonzalez, F.; Zheng, W.; Johnston, S.A.; Joshua-Tor, L. Crystal structure of human bleomycin hydrolase, a self-compartmentalizing cysteine protease (1999), Structure Fold. Des., 15, 619-627.
[Sebti 1989b] Sebti, S.M.; DeLeon, J.C.; Ma, L.T.; Hecht, S.M.; Lazo, J.S. Substrate specificity of bleomycin hydrolase (1989), Biochem. Pharmacol., 38, 141-147.
[Nishimura 1987] Nishimura, C.; Tanaka, N.; Suzuki, H.; Tanaka, N. Purification of bleomycin hydrolase with a monoclonal antibody and its characterization (1987), Biochemistry, 26, 1574-1578.
[Lazo 1984] Lazo, J.S.; Merrill, W.W.; Pham, E.T.; Lynch, T.J.; McCallister, J.D.; Ingbar, D.H. Bleomycin hydrolase activity in pulmonary cells (1984), J. Pharmacol. Exp. Ther., 231, 583-588.
[Lazo 1982] Lazo, J.S.; Boland, C.J.; Schwartz, P.E. Bleomycin hydrolase activity and cytotoxicity in human tumors (1982), Cancer Res., 42, 4026-4031.
[Lefterov 2001] Lefterov, I.M.; Koldamova, R.P.; Lefterova, M.; Schwartz, D-R.; Lazo, J.S. Cysteine 73 in bleomycin hydrolase is critical for amyloid precursor protein processing (2001), Biochem. Biophys. Res. Commun., 283, 994-999.
[Lefterov 2000] Lefterov, I.M.; Koldamova, R.P.; Lazo, J.S. Human bleomycin hydrolase regulates the secretion of amyloid precursor protein (2000), FASEB J., 14, 1837-1847.
[Joshua-Tor 2004] Joshua-Tor, L.; Johnston, S.A. Bleomycin hydrolase (2004), Handbook of Proteolytic Enzymes (Barrett, A. J. , Rawlings, N. D. , Woessner, J. F. , eds. )Academic Press, 2, 1197-1201.
[Zimny 2006] Zimny, J.; Sikora, M.; Guranowski, A.; Jakubowski, H. Protective mechanisms against homocysteine toxicity: the role of bleomycin hydrolase (2006), J. Biol. Chem., 281, 22485-22492.
[Nuver 2005] Nuver, J.; Lutke Holzik, M.F.; van Zweeden, M.; Hoekstra, H.J.; Meijer, C.; Suurmeijer, A.J.; Groen, H.J.; Hofstra, R.M.; Sluiter, W.J.; Groen, H.; Sleijfer, D.T.; Gietema, J.A. Genetic variation in the bleomycin hydrolase gene and bleomycin-induced pulmonary toxicity in germ cell cancer patients (2005), Pharmacogenet. Genomics, 15, 399-405.
[Kajiya 2006] Kajiya, A.; Kaji, H.; Isobe, T.; Takeda, A. Processing of amyloid beta-peptides by neutral cysteine protease bleomycin hydrolase (2006), Protein Pept. Lett., 13, 119-123.
[Kamata 2007] Kamata, Y.; Itoh, Y.; Kajiya, A.; Karasawa, S.; Sakatani, C.; Takekoshi, S.; Osamura, R.Y.; Takeda, A. Quantification of neutral cysteine protease bleomycin hydrolase and its localization in rat tissues (2007), J. Biochem., 141, 69-76.
[de Haas 2008] de Haas, E.C.; Zwart, N.; Meijer, C.; Nuver, J.; Boezen, H.M.; Suurmeijer, A.J.; Hoekstra, H.J.; van der Steege, G.; Sleijfer, D.T.; Gietema, J.A. Variation in bleomycin hydrolase gene is associated with reduced survival after chemotherapy for testicular germ cell cancer (2008), J. Clin. Oncol., 26, 1817-1823.
[Kamata 2009] Kamata, Y.; Taniguchi, A.; Yamamoto, M.; Nomura, J.; Ishihara, K.; Takahara, H.; Hibino, T.; Takeda, A. Neutral cysteine protease bleomycin hydrolase is essential for the breakdown of deiminated filaggrin into amino acids (2009), J. Biol. Chem., 284, 12829-12836.
[Ratovitski 2011] Ratovitski, T.; Chighladze, E.; Waldron, E.; Hirschhorn, R.R.; Ross, C.A. Cysteine proteases bleomycin hydrolase and cathepsin Z mediate N-terminal proteolysis and toxicity of mutant huntingtin (2011), J. Biol. Chem., 286, 12578-12589.
[Kamata 2011] Kamata, Y.; Yamamoto, M.; Kawakami, F.; Tsuboi, R.; Takeda, A.; Ishihara, K.; Hibino, T. Bleomycin hydrolase is regulated biphasically in a differentiation- and cytokine-dependent manner: relevance to atopic dermatitis (2011), J. Biol. Chem., 286, 8204-8212.
[Chen 2012] Chen, J.; Chen, Y.; He, Q. Action of bleomycin is affected by bleomycin hydrolase but not by caveolin-1 (2012), Int. J. Oncol., 41, 2245-2252.
[Crnovcic 2018] Crnovcic, I.; Gan, F.; Yang, D.; Dong, L.B.; Schultz, P.G.; Shen, B. Activities of recombinant human bleomycin hydrolase on bleomycins and engineered analogues revealing new opportunities to overcome bleomycin-induced pulmonary toxicity (2018), Bioorg. Med. Chem. Lett., 28, 2670-2674 .
[Chen 2017] Chen, Y.; Zhang, H.; He, Q. Involvement of bleomycin hydrolase and poly(ADP-ribose) polymerase-1 in Ubc9-mediated resistance to chemotherapy agents (2017), Int. J. Oncol., 50, 223-231 .